Organisms with evidence: not recorded in this copy
Source: PlantCyc 17.0

Reaction steps:
1. lanosterol + 3 dioxygen + 3 reduced [NADPH-hemoprotein reductase] => 4,4-dimethyl-5-α-cholesta-8,14,24-trien-3-β-ol + formate + 3 oxidized [NADPH-hemoprotein reductase] + 4 H2O + H+ (EC 1.14.14.154)
   no enzyme is linked to this step in the database
2. 4,4-dimethyl-5-α-cholesta-8,14,24-trien-3-β-ol + NADPH + H+ => 14-demethyllanosterol + NADP+ (EC 1.3.1.70)
   no enzyme is linked to this step in the database
3. 14-demethyllanosterol + 3 dioxygen + 6 ferrocytochrome b5 + 5 H+ => 4α-carboxy-4β-methyl-5α-cholesta-8,24-dien-3β-ol + 6 ferricytochrome b5 + 4 H2O (EC 1.14.18.9)
   no enzyme is linked to this step in the database
4. 4α-carboxy-4β-methyl-5α-cholesta-8,24-dien-3β-ol + NAD(P)+ => 3-dehydro-4-methylzymosterol + NAD(P)H + CO2 (EC 1.1.1.170)
   enzyme: 4α-carboxy-4β-methyl-cholest-8,24-dien-3β-ol dehydrogenase/C4-decarboxylase [Arabidopsis thaliana], encoded by AT3BETAHSD/D2 (AT2G26260); evidence: PMID 16835224. Note: The bifunctional Arabidopsis protein encoded by gene 3β-HSD/D2 was shown to complement the yeast strain erg26 deficient in Erg26p which requires ergosterol or cholesterol supplementation for viability. Note: the last seven terminal amino acids of the cloned sequence were replaced with the KKID sequence for efficient targeting of the recombinant protein to the Saccharomyces ER. The activity of the enzyme was also assessed by partial purification of the recombinant protein in the form of microsomal preparations. NAD+ was used a cofactor. A variety of substrates were assayed. It was determined that the enzyme could catalyze both the dehydrogenation and decarboxylation of a number of 3β-hydroxy-4-carboxysterols leading to the formation of their corresponding 3-oxo-C4-decarboxylated products. In addition, it was assessed that the 3-α-configuration was dehydrogenated although with a 50-fold lower activity than its 3β epimer.
   enzyme: 4α-carboxy-4β-methyl-cholest-8,24-dien-3β-ol dehydrogenase/C4-decarboxylase [Arabidopsis thaliana], encoded by AT3BETAHSD/D1 (AT1G47290); evidence: PMID 16835224. Note: The bifunctional Arabidopsis protein encoded by gene 3β-HSD/D1 was shown to complement the yeast strain erg26 deficient in Erg26p which requires ergosterol or cholesterol supplementation for viability. Note: the last seven terminal amino acids of the cloned sequence were replaced with the KKID sequence for efficient targeting of the recombinant protein to the Saccharomyces ER. The activity of the enzyme was also assessed by partial purification of the recombinant protein in the form of microsomal preparations. NAD+ was used a cofactor. A variety of substrates were assayed. It was determined that the enzyme could catalyze both the dehydrogenation and decarboxylation of a number of 3β-hydroxy-4-carboxysterols leading to the formation of their corresponding 3-oxo-C4-decarboxylated products. In addition, it was assessed that the 3-α-configuration was dehydrogenated although with a 50-fold lower activity than its 3β epimer.
5. H+ + 3-dehydro-4-methylzymosterol + NADPH => 4α-methyl-zymosterol + NADP+ (EC 1.1.1.270)
   no enzyme is linked to this step in the database
6. 4α-methyl-zymosterol + 3 dioxygen + 6 ferrocytochrome b5 + 5 H+ => 4α-carboxy-5α-cholesta-8,24-dien-3β-ol + 6 ferricytochrome b5 + 4 H2O (EC 1.14.18.9)
   no enzyme is linked to this step in the database
7. 4α-carboxy-5α-cholesta-8,24-dien-3β-ol + NAD(P)+ => zymosterone + NAD(P)H + CO2 (EC 1.1.1.170)
   no enzyme is linked to this step in the database
8. H+ + zymosterone + NADPH => zymosterol + NADP+ (EC 1.1.1.270)
   no enzyme is linked to this step in the database

Genes (2): AT3BETAHSD/D2, AT3BETAHSD/D1

The pathway described above is: zymosterol biosynthesis

Identifier: PWY-6074
Pathway class: Sterol Biosynthesis
Part of: cholesterol biosynthesis I
Linked pathways: lanosterol -> lanosterol biosynthesis; zymosterol -> cholesterol biosynthesis I
